MNXR118996: reaction in the MetaNetX namespace

Reaction: D-galactose (MNXM1108176) + D-glucose (MNXM1364061) + alpha-L-fucose (MNXM1364298) + D-xylose (MNXM169454) = a xyloglucan (MNXM737855)
Not balanced or not checked.
Compounds:
- D-galactose (MNXM1108176; chebi:4139), C6H12O6, charge 0, SMILES OC[C@H]1OC(O)[C@H](O)[C@@H](O)[C@H]1O
- D-glucose (MNXM1364061; chebi:4167), C6H12O6, charge 0, SMILES OC[C@H]1OC(O)[C@H](O)[C@@H](O)[C@@H]1O
- alpha-L-fucose (MNXM1364298; chebi:42548), C6H12O5, charge 0, SMILES C[C@@H]1O[C@@H](O)[C@@H](O)[C@H](O)[C@@H]1O
- D-xylose (MNXM169454; chebi:53455), C5H10O5, charge 0, SMILES OC1OC[C@@H](O)[C@H](O)[C@H]1O
- a xyloglucan (MNXM737855; metacycM:Xyloglucan), C39H61O33*5, charge 0, SMILES [*]O[C@@H]1O[C@H](CO)[C@@H](O[C@@H]2O[C@H](CO[C@H]3OC[C@@H](O)[C@H](O)[C@H]3O[*])[C@@H](O[C@@H]3O[C@H](CO[C@H]4OC[C@@H](O)[C@H](O)[C@H]4O[*])[C@@H](O[C@@H]4O[C@H](CO[C@H]5OC[C@@H](O)[C@H](O)[C@H]5O[*])[C@@H](O[*])[C@H](O)[C@H]4O)[C@H](O)[C@H]3O)[C@H](O)[C@H]2O)[C@H](O)[C@H]1O

The same reaction in each source database:
- MetaCyc RXN-14885: a xyloglucan => D-glucopyranose + D-xylopyranose + D-galactopyranose + L-fucopyranose
